Operon: nudF-yqiB-cpdA-yqiA-parE
Species: Escherichia coli K-12 MG1655
Database: RegulonDB 14.5
Location: 3173504-3177910, reverse strand
Promoter sequences: the transcription start is the capital letter

Genes in order:
1. nudF (b3034): ADP-sugar pyrophosphatase
2. yqiB (b3033): DUF1249 domain-containing protein YqiB
3. cpdA (b3032): cAMP phosphodiesterase
4. yqiA (b3031): esterase YqiA
5. parE (b3030): DNA topoisomerase IV subunit B

Transcription units:
- nudF, yqiB, cpdA, yqiA, parE; activated by DNA-binding transcriptional regulator CreB-phosphorylated. Weak evidence.
